Curated chemical-gene interactions, Comparative Toxicogenomics Database
Organism: Rattus norvegicus

The compound results in decreased activity of protein:
- Hk1 (PMID 22349057)

Effects on cell and tissue processes:
- the compound results in increased cell death, in Brain, Cell Line, Tumor (PMID 28433571)

Compound: bromopyruvate (MeSH C017092)
